cyclorphan
Homo sapiens, Comparative Toxicogenomics Database, MeSH C084603

Cyclorphan binds to protein:
- OPRK1, OPRM1 (PMID 21351746)
